MNXR203960: reaction in the MetaNetX namespace

Reaction: 3-S-hydroxy-pravastatin [side 1] + H(+) [side 2] + ADP [side 2] + phosphate [side 2] = 3-S-hydroxy-pravastatin [side 2] + ATP [side 2] + H2O [side 2]
Mass and charge balanced. Transport between compartments.

The same reaction in each source database:
- VMH 3HPVSteb: Water [cytosol] + ATP [cytosol] + 3-S-hydroxy-pravastatin [cytosol] => h [cytosol] + ADP [cytosol] + hydrogenphosphate [cytosol] + 3-S-hydroxy-pravastatin [extracellular]
